SAMD4A-AS1 (Homo sapiens): relations recorded in Comparative Toxicogenomics Database

SAMD4A-AS1 is affected by gold molecular entity [PMID 34973136]; permethrin [PMID 37047231].